MNXR193823: reaction in the MetaNetX namespace

Reaction: 3 H(+) (MNXM1) + antimonite (MNXM735892) = antimonous acid (MNXM735893)
Mass and charge balanced.
Compounds:
- H(+) (MNXM1; mnx:PROTON), H, charge 1, SMILES [H+]
- antimonite (MNXM735892; chebi:30297), O3Sb, charge -3, SMILES [O-][Sb]([O-])[O-]
- antimonous acid (MNXM735893; chebi:49870), H3O3Sb, charge 0, SMILES [H]O[Sb](O[H])O[H]

The same reaction in each source database:
- MetaCyc RXN-22328: antimonous acid <=> antimonite + 3 H+
